Reaction: GDP-N-acetyl-alpha-D-perosamine + Cytoplasmic O antigen group O:30 partial repeat unit (1) on undecaprenyl diphosphate carrier + GDP-L-fucose = Periplasmic O antigen group O:30 repeat unit on undecaprenyl diphosphate carrier + 2 GDP
Not balanced or not checked.
Compounds:
- GDP-N-acetyl-alpha-D-perosamine (MNXM1093014; biggM:gdpacper)
- Cytoplasmic O antigen group O:30 partial repeat unit (1) on undecaprenyl diphosphate carrier (MNXM1094385; biggM:udcdpglcnac_b1_3_glc)
- GDP-L-fucose (MNXM1364175; chebi:17009), C16H25N5O15P2, charge 0, SMILES C[C@@H]1OC(OP(=O)(O)OP(=O)(O)OC[C@H]2O[C@@H](N3C=NC4=C3N=C(N)NC4=O)[C@H](O)[C@@H]2O)[C@@H](O)[C@H](O)[C@@H]1O
- Periplasmic O antigen group O:30 repeat unit on undecaprenyl diphosphate carrier (MNXM1094386; biggM:udcdpglcnac_b1_3_glc_a1_4_fuc_a1_3_acper)
- GDP (MNXM1103285; chebi:58189), C10H12N5O11P2, charge -3, SMILES NC1=NC2=C(N=CN2[C@@H]2O[C@H](COP(=O)([O-])OP(=O)([O-])[O-])[C@@H](O)[C@H]2O)C(=O)N1

The same reaction in each source database:
- BiGG: 2 GDP C10H12N5O11P2 + Periplasmic O antigen group O:30  repeat unit on undecaprenyl diphosphate carrier = GDP-L-fucose + GDP-N-acetyl-alpha-D-perosamine + Cytoplasmic O antigen group O:30 partial repeat unit (1) on undecaprenyl diphosphate carrier

Names: O antigen group O:30 repeat unit synthesis by glycosyltransferase reactions (lumped)

Source identifiers: BiGG GTLOA30
MetaNetX MNXR157933
